Nfu1 (MGI:MGI:1913290)
Organism: Mus musculus
Type: Gene Ontology causal activity model

Annotated activities:
- Nfu1 has protein binding; input Hira [PMID 11342215]
Other statements:
- Nfu1 (located in cytosol) [PMID 12915448]
- Nfu1 (located in mitochondrion) [PMID 18614015]